Organism: Schizosaccharomyces pombe
Source: iPTMnet
Note: the organism is that of the substrates

Substrates (phosphorylation sites) (1):
- clp1 (Cdc14 family protein phosphatase Clp1): S396 (PRO); S408 (PRO); S467 (PRO); S468 (PRO); S493 (PRO); S513 (PRO); PMID 16085489, 18951025

Enzyme: PR:Q09898
